Organism: Xanthomonadales
Source: RegPrecise 3
Regulator type: Transcription factor
Regulation mode: repressor
Genomes: Xanthomonas campestris pv. campestris str. ATCC 33913 (5 genes); Stenotrophomonas maltophilia K279a (5 genes); Xanthomonas axonopodis pv. citri str. 306 (6 genes)
Most common sites: ATGAATTCGGATCAT, ATGATCCGAATTCAT, ATGAGCAGGATTCAT, ATGAATCCTGCTCAT

Regulated gene orthologs, most conserved first:
- metR (Homocysteine-responsive transcriptional regulator of methionine metabolism, LysR family): 3 of 3 genomes (XCC0315, Smlt2583, XAC0333)
- metF (5,10-methylenetetrahydrofolate reductase (EC 1.5.1.20)): 3 of 3 genomes (XCC0314, Smlt2582, XAC0331)
- PF03358 (NADPH-dependent FMN reductase): 3 of 3 genomes (XCC0316, Smlt2584, XAC0334)
- PF08908 (Protein of unknown function DUF1852): 3 of 3 genomes (XCC0317, Smlt2585, XAC0335)
- metE (5-methyltetrahydropteroyltriglutamate--homocy5-methyltetrahydropteroyltriglutamate--homocysteine methyltransferase (EC 2.1.1.14)ent isozyme) (cobalamin-independent methionine synthase)): 3 of 3 genomes (XCC0318, Smlt2586, XAC0336)
- PF02677 (Protein of unknown function DUF208): 1 of 3 genomes (XAC0332)

Regulog: MetR - Xanthomonadales
Biological process: Methionine biosynthesis
Effector: Homocysteine
Regulator family: LysR
